Schematic model for MeV entry into MCF7 cancer cells
Measles Virus Enters Breast and Colon Cancer Cell Lines through a PVRL4-Mediated Macropinocytosis Pathway. Sebastien Delpeut, et al. J Virol. 2017 May 15;91(10):e02191-16. PMC5411587, F10

Schematic model for MeV entry into MCF7 cancer cells. Once MeV binds to PVRL4 (), the Rac1/PAK1-dependent signaling pathway is activated (), which triggers vigorous actin-mediated membrane protrusions (). This is followed by MeV endocytosis (). Various inhibitors of the macropinocytosis pathway and their sites of action are shown in red.

Candidate Homo sapiens genes, from OCR of the figure and alias matching: NECTIN4, RAC1, RNASE1, PAK1, PKN1, ACTA1, ACTA2, ACTB, ACTC1, ACTG1, ACTG2
